MNXR179772: R_L_glutamate_ferredoxin_oxidoreductase__transaminating_

Reaction: 10 2-oxoglutarate + 7 a reduced ferredoxin [iron-sulfur] cluster + 10 L-glutamine = 7 an oxidized ferredoxin [iron-sulfur] cluster + 20 L-glutamate
Not balanced or not checked.
Compounds:
- 2-oxoglutarate (MNXM1368744; chebi:16810), C5H4O5, charge -2, SMILES O=C([O-])CCC(=O)C(=O)[O-]
- a reduced ferredoxin [iron-sulfur] cluster (MNXM169; metacycM:Reduced-ferredoxins), Fe2S2*8, charge 1, SMILES [*][*][Fe+2]1([*][*])[S-2][Fe+3]([*][*])([*][*])[S-2]1
- L-glutamine (MNXM37; chebi:58359), C5H10N2O3, charge 0, SMILES NC(=O)CC[C@H]([NH3+])C(=O)[O-]
- an oxidized ferredoxin [iron-sulfur] cluster (MNXM178; metacycM:Oxidized-ferredoxins), Fe2S2*8, charge 2, SMILES [*][*][Fe+3]1([*][*])[S-2][Fe+3]([*][*])([*][*])[S-2]1
- L-glutamate (MNXM741173; chebi:29985), C5H8NO4, charge -1, SMILES [NH3+][C@@H](CCC(=O)[O-])C(=O)[O-]

The same reaction in each source database:
- ModelSEED rxn31383 (R_L_glutamate_ferredoxin_oxidoreductase__transaminating_; R_L_glutamate_ferredoxin_oxidoreductase_transaminating_; R_R00021_p): 10 2-Oxoglutarate + 10 L-Glutamine + 20 H+ + 7 Reducedferredoxin = 20 L-Glutamate + 7 Oxidizedferredoxin
